2-methyl-3-pentyl-4,5-dihydro-3H-pyrrole (cpd33888) in ModelSEED biochemistry

formula C10H19N, charge 0, mass 154.275; SMILES CCCCCC1CCN=C1C; InChIKey SYVGKQQCYXDCKB-UHFFFAOYSA-N

MetaCyc CPD-17008

Formed in:
- L-Amino-Acids + (S)-3-acetyloctanal <=> H2O + H+ + 2-Oxo acid + 2-methyl-3-pentyl-4,5-dihydro-3H-pyrrole (rxn41676)
Consumed in:
- O2 + 2-methyl-3-pentyl-4,5-dihydro-3H-pyrrole => H2O2 + 2-methyl-3-pentyl-1H-pyrrole (rxn43921, EC 1.4.3.-)